Caption: The biosynthetic pathway of ECO-0501 (47) [].
Paper: Secondary Metabolites of the Genus Amycolatopsis: Structures, Bioactivities and Biosynthesis. Zhiqiang Song, et al. Molecules. 2021 Apr;26(7):1884. PMC8037709, F9
Pathway figure: Biosynthetic pathway of ECO-0501 (47)
